MNXR193978: reaction in the MetaNetX namespace

Reaction: octanoyl-CoA (MNXM1093479) + ethanol (MNXM1108092) = ethyl octanoate (MNXM52785) + CoA (MNXM727276)
Mass and charge balanced.
Compounds:
- octanoyl-CoA (MNXM1093479; chebi:57386), C29H46N7O17P3S, charge -4, SMILES CCCCCCCC(=O)SCCNC(=O)CCNC(=O)[C@H](O)C(C)(C)COP(=O)([O-])OP(=O)([O-])OC[C@H]1O[C@@H](N2C=NC3=C2N=CN=C3N)[C@H](O)[C@@H]1OP(=O)([O-])[O-]
- ethanol (MNXM1108092; chebi:16236), C2H6O, charge 0, SMILES CCO
- ethyl octanoate (MNXM52785; chebi:87426), C10H20O2, charge 0, SMILES CCCCCCCC(=O)OCC
- CoA (MNXM727276; chebi:57287), C21H32N7O16P3S, charge -4, SMILES CC(C)(COP(=O)([O-])OP(=O)([O-])OC[C@H]1O[C@@H](N2C=NC3=C2N=CN=C3N)[C@H](O)[C@@H]1OP(=O)([O-])[O-])[C@@H](O)C(=O)NCCC(=O)NCCS
EC numbers: 2.3.1

The same reaction in each source database:
- MetaCyc RXN3O-9875: ethanol + octanoyl-CoA => ethyl octanoate + coenzyme A
